Curated lipid reactions of one Homo sapiens enzyme (SwissLipids):

1. 1 apo-[ACP] + 1 acetyl-CoA => 1 adenosine 3',5'-bisphosphate + 1 acetyl-[ACP] + 1 H+ (RHEA:46565)

Together, these records describe AASDHPPT (L-aminoadipate-semialdehyde dehydrogenase-phosphopantetheinyl transferase, Q9NRN7), Homo sapiens.